BytO, Cytochrome P450 (MITE MITE0000174; uniprot A0A891LYB2, genpept QRM13816.1)

Organism: Planomonospora sp. ID107089
Cluster: biarylitide YFH (MIBiG BGC0002099)
Cofactors: Heme, Fe

Reaction 1: biaryl bond formation. Introduces a biaryl bond between Y1 and H3, cytochrome P450 from Planomonospora strain ID107089
  CSCCC(N)C(=O)NC(CCCNC(=N)N)C(=O)NC(Cc1ccc(O)cc1)C(=O)NC(Cc1ccccc1)C(=O)NC(Cc1cnc[nH]1)C(=O)O => CSCCC(N)C(=O)NC(CCCNC(=N)N)C(=O)NC1Cc2ccc(O)c(c2)-c2ncc([nH]2)CC(C(=O)O)NC(=O)C(Cc2ccccc2)NC1=O (Modifies biarylitide YFH precursor MRYFH)
  reaction SMARTS: [#8:1]-[#6:2](=[#8:3])-[#6:4](-[#7:5]-[#6:6](=[#8:7])-[#6:8](-[#7:9]-[#6:10](=[#8:11])-[#6:12](-[#7:13])-[#6:17]-[#6:18]1:[#6:19]:[#6:20]:[#6:21](-[#8:22]):[#6:23]:[#6:24]:1)-[#6:25]-[#6:26]1:[#6:27]:[#6:28]:[#6:29]:[#6:30]:[#6:31]:1)-[#6:32]-[#6:33]1:[n;H]:[#6:35]:[#7:36]:[#6:37]:1>>[#8:1]-[#6:2](=[#8:3])-[#6:4]1-[#7:5]-[#6:6](=[#8:7])-[#6:8](-[#6:25]-[#6:26]2:[#6:31]:[#6:30]:[#6:29]:[#6:28]:[#6:27]:2)-[#7:9]-[#6:10](=[#8:11])-[#6:12](-[#7:13])-[#6:17]-[#6:18]2:[#6:19]:[#6:20](:[#6:21](-[#8:22]):[#6:23]:[#6:24]:2)-[#6:35]2:[n;H]:[#6:33](:[#6:37]:[#7:36]:2)-[#6:32]-1
  evidence: Heterologous expression; doi:10.1016/j.chembiol.2020.11.009

References: doi:10.1016/j.chembiol.2020.11.009